Igf2r (MGI:MGI:96435)
Organism: Mus musculus
Type: Gene Ontology causal activity model

Annotated activities:
- Igf2r has D-mannose binding [PMID 2963825]
- Igf2r has insulin-like growth factor binding; input Igf2 [PMID 14566968]
- Igf2r has protein binding; input Prl2c2 [PMID 2963825]
Other statements:
- Igf2r (located in endosome) [PMID 15078902]
- Igf2r (located in late endosome) [GO_REF:0000008]
- Igf2r (located in membrane) [PMID 2963825]
- Igf2r (located in nuclear envelope lumen) [PMID 12729502]
- Igf2r (located in nucleus) [PMID 12729502]
- Igf2r (located in trans-Golgi network transport vesicle) [PMID 15078902]